Pathway: phosphatidylethanolamine biosynthesis
Organism: Bacillus cereus (strain G9842)

Class: Phospholipid metabolism

Sub-pathway: phosphatidylethanolamine from CDP-diacylglycerol
Step 2 of 2: Phosphatidylserine decarboxylase proenzyme, gene psd (BCG9842_B0779), UniProt B7IYJ1, EC 4.1.1.65
  a 1,2-diacyl-sn-glycero-3-phospho-L-serine + H(+) = a 1,2-diacyl-sn-glycero-3-phosphoethanolamine + CO2 [RHEA:20828]
  Cofactors: pyruvate
  Location: Cell membrane; Peripheral membrane protein
  Function: Catalyzes the formation of phosphatidylethanolamine (PtdEtn) from phosphatidylserine (PtdSer).
  Evidence for the pathway: by sequence model
